Ligand: trifluoperazine
Type: synthetic organic, approved drug

Targets:
- 5-HT2A receptor [HTR2A] (antagonist; pKi 7.9; human; PMID 12629531)
- 5-HT2C receptor [HTR2C] (antagonist; pKi 6.4; human; PMID 12629531)
- D2 receptor [DRD2] (antagonist; pKi 8.9-9.0; human; PMID 12629531, 9015795)
- D4 receptor [DRD4] (antagonist; pKi 7.4; human; PMID 9015795)
- H1 receptor [HRH1] (antagonist; pKi 7.2; human; PMID 12629531)